prolyl-proline
Mus musculus, Comparative Toxicogenomics Database, MeSH C448039

Effects on cell and tissue processes:
- [bisphenol F affects peptide metabolic process] which results in decreased abundance of prolyl-proline, in Liver (PMID 38685157)
